Pathway figure: Why Females Do Better: The X Chromosomal TLR7 Gene-Dose Effect in COVID-19
Paper: Why Females Do Better: The X Chromosomal TLR7 Gene-Dose Effect in COVID-19. Anna E. Spiering, et al. Front Immunol. 2021;12:756262. PMC8632002, F2
Text mining of the figure suggests these Homo sapiens genes: TLR7, MYD88, TASL, SLC15A4, IRF5, IRF7
Text mining of the figure suggests these Mus musculus genes: Tlr7, Myd88, Tasl, Slc15a4, Irf5, Irf7

Caption: Schematic representation of a plasmacytoid dendritic cell with viral ssRNA in the endosome. This is recognized by TLR7 on the endosomal membrane. Via the MYD88 pathway, ‘TLR adaptor interacting with SLC15A4 on the lysosome’ (TASL) is activated which is needed for recruitment of Interferon Regulatory Factor 5 (IRF5), a transcription factor involved in transcription of NF-kβ and type 1 interferons. This results in further transcription of IL-1, IL-6 and TNF-α for NF-kβ and interferon stimulated genes for type 1 interferons, respectively.
